Organism: Homo sapiens
Source: OmniPath curated lncRNA targets

Targets, direction not stated (2):
- CBX1 (chromobox 1): lncrnadb; PMID 21874018
- RNF2 (ring finger protein 2): lncrnadb; PMID 21874018

lncRNA: HOTAIRM1 (HOXA transcript antisense RNA, myeloid-specific 1)
